Ankrah2021 - Genome scale metabolic model of Drosophila gut microbe Lactobacillus brevis (BioModels MODEL2002040005): Anaplerotic Reactions
Organism: Levilactobacillus brevis
1 reaction and 1 gene.

1. Phosphoenolpyruvate carboxykinase, EC 4.1.1.49
   ATP + Oxaloacetate → ADP + CO2 + Phosphoenolpyruvate  (cytoplasm)
   Genes: LbDm2_1468